MNXR199056: reaction in the MetaNetX namespace

Reaction: 6',7'-Dihydroxybergamottin = Epoxybergamottin
Not balanced or not checked.
Compounds:
- 6',7'-Dihydroxybergamottin (MNXM1363387; chebi:175789), C21H24O6, charge 0, SMILES C/C(=C\COC1=C2C=CC(=O)OC2=CC2=C1C=CO2)CCC(O)C(C)(C)O
- Epoxybergamottin (MNXM726261; chebi:171796), C21H22O5, charge 0, SMILES C/C(=C\COC1=C2C=CC(=O)OC2=CC2=C1C=CO2)CCC1OC1(C)C

The same reaction in each source database:
- KEGG R12883: Epoxybergamottin <=> 6',7'-Dihydroxybergamottin
